Pathway: peptidoglycan biosynthesis
Organism: Prochlorococcus marinus (strain SARG / CCMP1375 / SS120)

Class: Cell wall biogenesis

Member: D-alanine--D-alanine ligase, gene ddl (Pro_1380), UniProt Q7VAS4, EC 6.3.2.4
  2 D-alanine + ATP = D-alanyl-D-alanine + ADP + phosphate + H(+) [RHEA:11224]
  Cofactors: Mg(2+), Mn(2+)
  Location: Cytoplasm
  Evidence for the pathway: by sequence model
Member: Phospho-N-acetylmuramoyl-pentapeptide-transferase, gene mraY (Pro_1878), UniProt Q7V9F5, EC 2.7.8.13
  UDP-N-acetyl-alpha-D-muramoyl-L-alanyl-gamma-D-glutamyl-meso-2,6-diaminopimeloyl-D-alanyl-D-alanine + di-trans,octa-cis-undecaprenyl phosphate = di-trans,octa-cis-undecaprenyl diphospho-N-acetyl-alpha-D-muramoyl-L-alanyl-D-glutamyl-meso-2,6-diaminopimeloyl-D-alanyl-D-alanine + UMP [RHEA:28386]
  Cofactors: Mg(2+)
  Location: Cell inner membrane; Multi-pass membrane protein
  Evidence for the pathway: by sequence model
Member: UDP-N-acetylglucosamine 1-carboxyvinyltransferase 1, gene murA1 (Pro_1374), UniProt Q7VAT0, EC 2.5.1.7
  phosphoenolpyruvate + UDP-N-acetyl-alpha-D-glucosamine = UDP-N-acetyl-3-O-(1-carboxyvinyl)-alpha-D-glucosamine + phosphate [RHEA:18681]
  Location: Cytoplasm
  Evidence for the pathway: by sequence model
Member: UDP-N-acetylglucosamine 1-carboxyvinyltransferase 2, gene murA2 (Pro_1539), UniProt Q7VAC5, EC 2.5.1.7
  phosphoenolpyruvate + UDP-N-acetyl-alpha-D-glucosamine = UDP-N-acetyl-3-O-(1-carboxyvinyl)-alpha-D-glucosamine + phosphate [RHEA:18681]
  Location: Cytoplasm
  Function: Cell wall formation. Adds enolpyruvyl to UDP-N-acetylglucosamine.
  Evidence for the pathway: by sequence model
Member: UDP-N-acetylenolpyruvoylglucosamine reductase, gene murB (Pro_0021), UniProt Q7VEJ2, EC 1.3.1.98
  UDP-N-acetyl-alpha-D-muramate + NADP(+) = UDP-N-acetyl-3-O-(1-carboxyvinyl)-alpha-D-glucosamine + NADPH + H(+) [RHEA:12248]
  Cofactors: FAD
  Location: Cytoplasm
  Evidence for the pathway: by sequence model
Member: UDP-N-acetylmuramate--L-alanine ligase, gene murC (Pro_0022), UniProt Q7VEJ1, EC 6.3.2.8
  UDP-N-acetyl-alpha-D-muramate + L-alanine + ATP = UDP-N-acetyl-alpha-D-muramoyl-L-alanine + ADP + phosphate + H(+) [RHEA:23372]
  Location: Cytoplasm
  Function: Cell wall formation.
  Evidence for the pathway: by sequence model
Member: UDP-N-acetylmuramoylalanine--D-glutamate ligase, gene murD (Pro_1439), UniProt Q7VAM1, EC 6.3.2.9
  UDP-N-acetyl-alpha-D-muramoyl-L-alanine + D-glutamate + ATP = UDP-N-acetyl-alpha-D-muramoyl-L-alanyl-D-glutamate + ADP + phosphate + H(+) [RHEA:16429]
  Location: Cytoplasm
  Function: Cell wall formation. Catalyzes the addition of glutamate to the nucleotide precursor UDP-N-acetylmuramoyl-L-alanine (UMA).
  Evidence for the pathway: by sequence model
Member: UDP-N-acetylmuramoyl-L-alanyl-D-glutamate--2,6-diaminopimelate ligase, gene murE (Pro_0412), UniProt Q7VDG4, EC 6.3.2.13
  UDP-N-acetyl-alpha-D-muramoyl-L-alanyl-D-glutamate + meso-2,6-diaminopimelate + ATP = UDP-N-acetyl-alpha-D-muramoyl-L-alanyl-gamma-D-glutamyl-meso-2,6-diaminopimelate + ADP + phosphate + H(+) [RHEA:23676]
  Cofactors: Mg(2+)
  Location: Cytoplasm
  Evidence for the pathway: by sequence model
Member: UDP-N-acetylglucosamine--N-acetylmuramyl-(pentapeptide) pyrophosphoryl-undecaprenol N-acetylglucosamine transferase, gene murG (Pro_0223), UniProt Q7VDZ2, EC 2.4.1.227
  di-trans,octa-cis-undecaprenyl diphospho-N-acetyl-alpha-D-muramoyl-L-alanyl-D-glutamyl-meso-2,6-diaminopimeloyl-D-alanyl-D-alanine + UDP-N-acetyl-alpha-D-glucosamine = di-trans,octa-cis-undecaprenyl diphospho-[N-acetyl-alpha-D-glucosaminyl-(1->4)]-N-acetyl-alpha-D-muramoyl-L-alanyl-D-glutamyl-meso-2,6-diaminopimeloyl-D-alanyl-D-alanine + UDP + H(+) [RHEA:31227]
  Location: Cell inner membrane; Peripheral membrane protein; Cytoplasmic side
  Evidence for the pathway: by sequence model
